SNORA71D (Homo sapiens): relations recorded in Comparative Toxicogenomics Database

SNORA71D is affected by Triton X-100 [PMID 25377654]; bisphenol A [PMID 29275510]; disodium selenite [PMID 24383545]; valproic acid [PMID 29154799]; versicolorin A [PMID 32106047].